# ZNF740 protein (gene ZNF740, UniProt A7YY68, BMDBP02461)

Organism: Bos taurus
Type: enzyme
General function: Involved in nucleic acid binding

## Associated metabolites
Zinc